isoamyl acetate esterase
EC 3.1.1.112
Class: Hydrolases > Acting on ester bonds > Carboxylic-ester hydrolases
Systematic name: 3-methylbutyl acetate acetohydrolase
Also called: IAH1 (gene name)

## Reaction
  3-methylbutyl acetate + H2O = 3-methylbutanol + acetate

## Reactions in KEGG
  Isoamyl acetate + H2O <=> 3-Methylbutanol + Acetate (R12516)

## Substrates
  3-methylbutyl acetate; H2O

## Products
  3-methylbutanol; acetate

## Comment
  The enzyme, characterized from the yeast Saccharomyces cerevisiae, hydrolyses acetate esters. It acts preferentially on 3-methylbutyl acetate, a major determinant of sake flavor.

## Orthologs
  isoamyl acetate esterase (IAH1, K23978): human IAH1; budding yeast IAH1; Arabidopsis AT2G38180, AT3G11210, AT5G45920, AT5G62930

## History
  EC 3.1.1.112 created 2019

## References
  Fukuda K et al. Purification and characterization of isoamyl acetate-hydrolyzing esterase encoded by the IAH1 gene of Saccharomyces cerevisiae from a recombinant Escherichia coli. Appl Microbiol Biotechnol 53:596-600 (2000) PMID:10855721
